Tank: innate immunity interactions
Curated in InnateDB. Organism: Mus musculus.

Casp8 interacts with Tank (physical association). anti bait coimmunoprecipitation, fibroblast, embryo, PMID 21419663
Complex of 3 interactors (physical association). anti tag coimmunoprecipitation, epithelial cell, kidney, PMID 10490605
Complex of 5 interactors (physical association). anti bait coimmunoprecipitation, macrophage, ascites, PMID 21949249
Complex of 6 interactors (physical association). anti bait coimmunoprecipitation, macrophage, ascites, PMID 21949249
Ddx58 interacts with Tank (physical association). anti bait coimmunoprecipitation, fibroblast, embryo, PMID 21419663
IKBKE interacts with Tank (physical association). luminescence based mammalian interactome mapping, embryonic kidney cell line, PMID 17568778
Ikbkg interacts with Tank (physical association). anti bait coimmunoprecipitation, fibroblast, embryo, PMID 21419663
Ripk1 interacts with Tank (physical association). anti bait coimmunoprecipitation, fibroblast, embryo, PMID 21419663
TRAF3 physically interacts with Tank (physical interaction). pull down, epithelial cell, kidney, PMID 14517219
Tank interacts with Irf3 (physical association). anti bait coimmunoprecipitation, macrophage, ascites, PMID 17823124; anti bait coimmunoprecipitation, fibroblast, embryo, PMID 21419663
Tank physically associates with Tank (physical association). luminescence based mammalian interactome mapping, embryonic kidney cell line, PMID 17568778
Tank physically interacts with Mavs (physical interaction). coimmunoprecipitation, embryonic fibroblast cell line, PMID 17327220
Tank physically interacts with Tank (physical interaction). anti tag coimmunoprecipitation, epithelial cell, kidney, PMID 10490605
Tank physically interacts with Tbk1 (physical interaction). anti tag coimmunoprecipitation, PMID 10581243; coimmunoprecipitation, embryonic fibroblast cell line, PMID 17327220; pull down, PMID 23746807
Tank physically interacts with Ticam1 (physical interaction). coimmunoprecipitation, macrophage, ascites, PMID 17327220
Tbk1 interacts with Tank (physical association). tandem affinity purification, macrophage, ascites, PMID 18583960; luminescence based mammalian interactome mapping, embryonic kidney cell line, PMID 17568778; anti tag coimmunoprecipitation, PMID 18583960
Traf1 physically interacts with Tank (physical interaction). anti tag coimmunoprecipitation, kidney cell line, PMID 8608943
Traf2 physically interacts with Tank (physical interaction). anti tag coimmunoprecipitation, kidney cell line, PMID 8608943; anti tag coimmunoprecipitation, epithelial cell, kidney, PMID 10490605
Traf3 physically interacts with Tank (physical interaction). anti tag coimmunoprecipitation, kidney cell line, PMID 8608943; coimmunoprecipitation, embryonic fibroblast cell line, PMID 17327220